PKA activation

Organism: Homo sapiens
Source: Reactome R-HSA-163615; GO: activation of protein kinase A activity (GO:0034199)

A number of inactive tetrameric PKA holoenzymes are produced by the combination of homo- or heterodimers of the different regulatory subunits associated with two catalytic subunits. When cAMP binds to two specific binding sites on the regulatory subunits, these undergo a conformational change that causes the dissociation of a dimer of regulatory subunits bound to four cAMP from two monomeric, catalytically active PKA subunits.
Evidence (PubMed): 2165385

Part of: PKA-mediated phosphorylation of CREB

Steps, following the curated links (steps without a link are placed after those that make their inputs):

(1) Adenylate cyclase produces cAMP
Inputs: ATP
Outputs: cAMP + PPi
Takes place in: cytosol
Enzyme or catalyst: Adenylate cyclase (Mg2+ cofactor) [plasma membrane], calcium- and calmodulin-responsive adenylate cyclase activity
Positive regulators: CALM1:4xCa2+
Inhibitors (-): G-betagamma [plasma membrane]
Adenylate cyclase is responsive to calcium and calmodulin and produces cAMP. One important physiological role for Calmodulin is the regulation of adenylylcyclases. Four of the ten known adenylylcyclases are calcium sensitive, in particular type 8 (AC8).
Where:
  cAMP = 3',5'-cyclic AMP(1-)
  Adenylate cyclase (Mg2+ cofactor) = complex of 2 Mg2+, Adenylate cyclase
  Adenylate cyclase = any of ADCY2, ADCY3, ADCY4, ADCY6, ADCY7, ADCY9, ADCY1, ADCY5, ADCY8
  CALM1:4xCa2+ = complex of 4 Ca2+, CALM1
Evidence (PubMed): 16613843, 10075700
Followed by: step 2
Leads on, in another pathway, to: cAMP hydrolysis by PDE4B (in DARPP-32 events); cAMP hydrolysis by Cam-PDE 1 (in Cam-PDE 1 activation); PDE4A,C,D hydrolyse cAMP (in DARPP-32 events)

(2) cAMP binds PKA tetramer
Inputs: 4 cAMP + PKA tetramer
Outputs: PKA tetramer:4xcAMP
Takes place in: cytosol
Protein kinase A (PKA) regulatory subunit isoforms differ in their tissue specificity and functional characteristics. The isoform activated in response to glucagon signaling is not known.
PKA kinase is a tetramer of two regulatory and two catalytic subunits. The regulatory subunits block the activity of the catalytic subunits.
cAMP binds the regulatory subunits, which leads to dissociation of the tetramer into two active dimers made up of a regulatory and a catalytic subunit.
Where:
  PKA tetramer = complex of 2 PKA regulatory subunit, 2 PRKACA,PRKACB,PRKACG
  PKA regulatory subunit = any of PRKAR1A, PRKAR1B, PRKAR2A, PRKAR2B
  PRKACA,PRKACB,PRKACG = any of PRKACA, PRKACB, PRKACG
  PKA tetramer:4xcAMP = complex of 4 cAMP, PKA tetramer
Evidence (PubMed): 16407073
Follows, from another pathway: ATP => 3',5'-cyclic AMP + diphosphate (in Vasopressin regulates renal water homeostasis via Aquaporins); Adenylate cyclase converts ATP to 3',5'-cyclic AMP (cAMP) and pyrophosphate (in ADORA2B mediated anti-inflammatory cytokines production)
Followed by: step 3

(3) cAMP induces dissociation of inactive PKA tetramers
Inputs: PKA tetramer:4xcAMP
Outputs: 2 PRKACA,PRKACB,PRKACG + cAMP:PKA regulatory subunit
Takes place in: cytosol
Enzyme or catalyst: PKA tetramer:4xcAMP, cAMP binding (active unit: PKA regulatory subunit)
The protein kinase A (PKA) regulatory subunit isoforms differ in their tissue specificity and functional characteristics. The specific isoform activated in response to glucagon signaling is not known. The PKA kinase is a tetramer of two regulatory and two catalytic subunits. The regulatory subunits block the catalytic subunits. Binding of cAMP to the regulatory subunit triggers dissociation of the tetramer into two active dimers made up of a regulatory and a catalytic subunit.
Where:
  cAMP:PKA regulatory subunit = complex of 2 PKA regulatory subunit, 4 cAMP
Evidence (PubMed): 16407073
Leads on, in another pathway, to: hormone-sensitive lipase (HSL) + 2 ATP -> phosphorylated HSL + 2 ADP (in Triglyceride catabolism); Phosphorylation of Aquaporin-2 by Protein Kinase A (PKA) (in Vasopressin regulates renal water homeostasis via Aquaporins); PKA phosphorylates NOS3 (eNOS) on serine-633 (in High laminar flow shear stress activates signaling by PIEZO1 and PECAM1:CDH5:KDR in endothelial cells); Phosphorylation of pChREBP (Thr 653) at Ser(196) by PKA (in PKA-mediated phosphorylation of key metabolic factors); PKA tetramer:cAMP phosphorylates PF2K-Pase (in Regulation of glycolysis by fructose 2,6-bisphosphate metabolism); PKA catalytic subunit translocates to the nucleus (in CREB1 phosphorylation through the activation of Adenylate Cyclase)

(4) NBEA binds PRKAR2A
Inputs: NBEA + PRKAR2A
Outputs: NBEA:PRKAR2A
Takes place in: cytosol
NBEA (neurobeachin) binds to the regulatory subunit of PKA, PRKAR2A (PKA RIIalpha). This binding may be involved in localizing PKA to specific subcellular regions, e.g. postsynaptic density in neurons (Wang et al. 2000), but the experimental evidence is not conclusive. Mice that are heterozygous for NBEA gene knockout have NBEA haploinsufficiency and show aberrant PKA activity and changes in platelet morphology (Nuytens et al. 2013). PRKAR2A-binding domain of NBEA is not essential for NBEA-mediated targeting of glutamate and GABA receptors to the synapse (Farzana et al. 2016).
Where:
  NBEA:PRKAR2A = complex of NBEA, PRKAR2A
Evidence (PubMed): 11102458, 24188528, 25934101

Members (18): ADCY1, ADCY2, ADCY3, ADCY4, ADCY5, ADCY6, ADCY7, ADCY8, ADCY9, CALM1, NBEA, PRKACA, PRKACB, PRKACG, PRKAR1A, PRKAR1B, PRKAR2A, PRKAR2B